pathway: Bisphenol degradation

ModelSEED model template for Gram-negative bacteria, version 7. Each reaction is followed by the functional roles that bring it into a model.

O2 + Resacetophenone => Formate + 2 H+ + 4-Hydroxybenzoate (rxn00968; conditional)
NADH + O2 + H+ + Bisphenol A => H2O + NAD + 1,2-Bis(4-hydroxyphenyl)-2-propanol (rxn04692; gapfilling)
1,2-Bis(4-hydroxyphenyl)-2-propanol <=> H2O + 4,4'-Dihydroxy-alpha-methylstilbene (rxn04694; conditional)
O2 + 4,4'-Dihydroxy-alpha-methylstilbene => p-Hydroxybenzaldehyde + 4'-Hydroxyacetophenone (rxn04695; conditional)
NADPH + O2 + 4'-Hydroxyacetophenone => H2O + NADP + 4-Hydroxyphenylacetate (rxn04701; conditional)
H2O + 4-Hydroxyphenylacetate <=> Acetate + Quinol (rxn04702; conditional)
NADH + O2 + H+ + Bisphenol A => H2O + NAD + 2,2-Bis(4-hydroxyphenyl)-1-propanol (rxn04693; conditional)
O2 + 2,2-Bis(4-hydroxyphenyl)-1-propanol => H2O + H+ + 2,2-Bis(4-hydroxyphenyl)-propanoic acid (rxn04696; gapfilling)
NADPH + O2 + H+ + p-Ethylphenol => H2O + NADP + 1-(4'-Hydroxyphenyl)ethanol (rxn04699; conditional)
NAD + 1-(4'-Hydroxyphenyl)ethanol <=> NADH + H+ + 4'-Hydroxyacetophenone (rxn04700; gapfilling)
NADH + O2 + H+ + 2,2-Bis(4-hydroxyphenyl)-1-propanol => H2O + NAD + 2,3-Bis(4-hydroxyphenyl)-1,2-propanediol (rxn04697; gapfilling)